1-pentyl-1H-indole-3-carboxylic acid 8-quinolinyl ester
Homo sapiens, Comparative Toxicogenomics Database, MeSH C000590832

1-pentyl-1H-indole-3-carboxylic acid 8-quinolinyl ester metabolite results in increased activity of protein:
- CNR1, CNR2 (PMID 27779402)

1-pentyl-1H-indole-3-carboxylic acid 8-quinolinyl ester results in increased activity of protein:
- CNR1, CNR2 (PMID 27779402)

Interactions in context:
- 1-pentyl-1H-indole-3-carboxylic acid 8-quinolinyl ester metabolite promotes the reaction [ARRB2 protein binds to CNR1 protein] (PMID 27779402)
- 1-pentyl-1H-indole-3-carboxylic acid 8-quinolinyl ester metabolite promotes the reaction [ARRB2 protein binds to CNR2 protein] (PMID 27779402)
- 1-pentyl-1H-indole-3-carboxylic acid 8-quinolinyl ester promotes the reaction [ARRB2 protein binds to CNR1 protein] (PMID 27779402)
- 1-pentyl-1H-indole-3-carboxylic acid 8-quinolinyl ester promotes the reaction [ARRB2 protein binds to CNR2 protein] (PMID 27779402)
- 1-pentyl-1H-indole-3-carboxylic acid 8-quinolinyl ester inhibits the reaction [3-(2-hydroxy-4-(1,1-dimethylheptyl)phenyl)-4-(3-hydroxypropyl)cyclohexanol binds to and results in increased activity of CNR1 protein] (PMID 27429655)
- 1-pentyl-1H-indole-3-carboxylic acid 8-quinolinyl ester inhibits the reaction [[3-(2-hydroxy-4-(1,1-dimethylheptyl)phenyl)-4-(3-hydroxypropyl)cyclohexanol binds to and results in increased activity of CNR1 protein] inhibits the reaction [Colforsin results in increased chemical synthesis of Cyclic AMP]] (PMID 27429655)
- 1-pentyl-1H-indole-3-carboxylic acid 8-quinolinyl ester inhibits the reaction [3-(2-hydroxy-4-(1,1-dimethylheptyl)phenyl)-4-(3-hydroxypropyl)cyclohexanol binds to CNR1 protein] (PMID 28087785)
- 1-pentyl-1H-indole-3-carboxylic acid 8-quinolinyl ester promotes the reaction [CNR1 protein binds to Guanosine 5'-O-(3-Thiotriphosphate)] (PMID 28087785)
- 1-pentyl-1H-indole-3-carboxylic acid 8-quinolinyl ester inhibits the reaction [3-(2-hydroxy-4-(1,1-dimethylheptyl)phenyl)-4-(3-hydroxypropyl)cyclohexanol binds to and results in increased activity of CNR2 protein] (PMID 27429655)
- 1-pentyl-1H-indole-3-carboxylic acid 8-quinolinyl ester inhibits the reaction [[3-(2-hydroxy-4-(1,1-dimethylheptyl)phenyl)-4-(3-hydroxypropyl)cyclohexanol binds to and results in increased activity of CNR2 protein] inhibits the reaction [Colforsin results in increased chemical synthesis of Cyclic AMP]] (PMID 27429655)
- 1-pentyl-1H-indole-3-carboxylic acid 8-quinolinyl ester inhibits the reaction [3-(2-hydroxy-4-(1,1-dimethylheptyl)phenyl)-4-(3-hydroxypropyl)cyclohexanol binds to CNR2 protein] (PMID 28087785)
